Organism: Homo sapiens

Regulation collected from pathway and interaction resources:
CSNK2A1 (Casein kinase II subunit alpha) acts on [this gene product] [PhosphoNetworks, PhosphoSite, iPTMnet, phosphoELM; PMID 2122883]
MMP12 (Macrophage metalloelastase) activates [this gene product] [HPRD, Wang; PMID 10859319]
MMP7 (Matrilysin) activates [this gene product] [HPRD, Wang; PMID 10859319]
MMP8 (Neutrophil collagenase) activates [this gene product] [HPRD, Wang; PMID 12117418]
MMP9 (Matrix metalloproteinase-9) activates [this gene product] [HPRD, Wang; PMID 10859319]
Signalling regulators without a cited paper, each activates [this gene product]: CAV1, CRP, F3, HPSE [Wang]
Signalling regulators without a cited paper, each acts on [this gene product]: MAPK1 [iPTMnet]
AR (Androgen receptor) regulates transcription of [this gene product] [HTRIdb; PMID 20610535]
FOXP3 (Forkhead box protein P3) regulates transcription of [this gene product] [HTRIdb; PMID 20554955]
Small molecules without a cited paper, each acts on [this gene product]: 104741, 457193 [CancerDrugsDB]
Phosphorylation at Ser30 by CSNK2A1 [KEA, PhosphoNetworks, PhosphoSite, phosphoELM; PMID 2122883]
Binding partners, no direction known: PRSS3 [HINT, HPRD; PMID 30700553, 7498454]

Intercellular roles and location: cell surface, ecm, extracellular, intracellular, peripheral, secreted

Target: TFPI
Identifier: P10646
Protein name: Tissue factor pathway inhibitor